Proteomics Reveals Novel Oxidative and Glycolytic Mechanisms in Type 1 Diabetic Patients' Skin Which Are Normalized by Kidney-Pancreas Transplantation
Proteomics Reveals Novel Oxidative and Glycolytic Mechanisms in Type 1 Diabetic Patients' Skin Which Are Normalized by Kidney-Pancreas Transplantation. Franco Folli, et al. PLoS One. 2010;5(3):e9923. PMC2848014, F8

Heat shock protein 27 kda (HSPB1) and superoxide dismutase-1 (SOD1) are both central proteins in the pathway analysis performed with the up-regulated list (A). SOD1 is regulated by a number of cytokine molecules, and HSPB1 is directly associated with growth factors. Panel B shows the common regulators for the down-regulated proteins observed in this study. It is evident that CAT and crystal structures of mutant K206A, chain A (TF) is a key protein that interacts with a number of different signaling molecules in this pathway.

Candidate Homo sapiens genes, from OCR of the figure and alias matching: PPARA, OTP, HSPB1
Candidate Mus musculus genes, from OCR of the figure and alias matching: Ppara, Otp, Hspb1
